CHST11: pathway-derived functional interactions
Reactome functional interaction network. Organism: Homo sapiens.

- CHST11 acts on [catalysis] BCAN, BGN, CSPG4, CSPG5, DCN, NCAN, VCAN.